# tetrahydrodipicolinate succinylase (2,3,4,5-tetrahydropyridine-2,6-dicarboxylate N-succinyltransferase, dapD, UniProt P0A9D8)

Organism: Escherichia coli K-12
EC: 2.3.1.117
Copies in the complex: 2

## Function
Involved in 2,3,4,5-tetrahydropyridine-2,6-dicarboxylate N-succinyltransferase activity. Succinyl-CoA + (S)-2,3,4,5-tetrahydropyridine- 2,6-dicarboxylate + H(2)O = CoA + N-succinyl-L-2-amino-6- oxoheptanedioate.

## Reactions catalysed
(S)-2,3,4,5-tetrahydrodipicolinate + Succinyl-CoA + Water => Coenzyme A + N-Succinyl-2-amino-6-ketopimelate